C1a-C1a:N1c+*-*+S2a:*-*
KEGG reaction class RC02984 (atom-type changes at the reaction centre, the different atoms and the matched atoms)

## Substrate-product pairs
Trimethylamine / 2-(Methylthio)ethanesulfonate

## Reactions
Trimethylamine + Coenzyme M <=> 2-(Methylthio)ethanesulfonate + Dimethylamine (R09124)

## Pathways
Methane metabolism (rn00680)
Metabolic pathways (rn01100)
Microbial metabolism in diverse environments (rn01120)
Carbon metabolism (rn01200)

## Orthologs
[methyl-Co(III) methylamine-specific corrinoid protein]:coenzyme M methyltransferase [EC:2.1.1.247] (K14082)
trimethylamine---corrinoid protein Co-methyltransferase [EC:2.1.1.250] (K14083)
trimethylamine corrinoid protein (K14084)
